Yersinia YopH to ITGA/B-FAK-RAC signaling pathway
KEGG network element N01111, Homo sapiens
Type: Pathogen

Definition:
YopH -| PTK2

Steps:
Step 1: YopH (yopH) inhibits PTK2.

Perturbants:
* K23474 (YopH)  yopH; tyrosine-protein phosphatase YopH

Genes:
* PTK2; protein tyrosine kinase 2 (GeneID 5747)

Network maps:
* Yersinia (nt06183)

Pathways:
* Yersinia infection (hsa05135)

Diseases:
* Plague (H00297)
* Yersiniosis (H00298)

References:
* Persson C et al. The PTPase YopH inhibits uptake of Yersinia, tyrosine phosphorylation of p130Cas and FAK, and the associated accumulation of these proteins in peripheral focal adhesions. EMBO J 16:2307-18 (1997) PMID:9171345
* Thinwa J et al. Integrin-mediated first signal for inflammasome activation in intestinal epithelial cells. J Immunol 193:1373-82 (2014) doi:10.4049/jimmunol.1400145
* Fallman M and Gustavsson A. Cellular mechanisms of bacterial internalization counteracted by Yersinia. Int Rev Cytol 246:135-88 (2005) doi:10.1016/S0074-7696(05)46004-0
